Pathway figure: Itaconic acid exerts anti-inflammatory and antibacterial effects via promoting pentose phosphate pathway to produce ROS
Paper: Itaconic acid exerts anti-inflammatory and antibacterial effects via promoting pentose phosphate pathway to produce ROS. Xiaoyang Zhu, et al. Sci Rep. 2021;11:18173. PMC8438069, F6
Text mining of the figure suggests these Homo sapiens genes: H6PD, IL1B, IL6, PGD

Caption: Schematic representation of the mechanism of anti-inflammatory effects of itaconic acid/IRG1 (Drew with Microsoft Office Powerpoint 2007). Glu, glucose; HK, Hexokinase; G6P, glucose-6-phosphate; PGI, glucosephosphate isomerase; F6P, fructose-6-phosphate; PFK, phosphofructo kinase; FDP, fructose-1,6-diphosphat; H6PD, hexose-6-phosphate dehydrogenase; 6PG, 6-phosphogluconate; PGD, phosphogluconate dehydrogenase; R5P, ribulose-5-phosphate; ROS, reactive oxygen species; A20, TNFAIP3, TNF alpha induced protein 3; TCA, tricarboxylic acid cycle; SUC, succinate; ITA, itaconic acid; SDH, succinate dehydrogenase.
